Relations of Homo sapiens MDM2 in PhosphoSitePlus, through Pathway Commons

MDM2 has its phosphorylation controlled by ABL1 [PMID 12110584, 16702947]; AKT1 [PMID 11504915, 11715018, 11850850, 11923280, 11960368, 11983168 and 57 more]; ATM [PMID 10611322, 11331603, 12383858, 14654783, 17936559, 19816404 and 14 more]; ATR [PMID 14654783, 19816404, 20708156, 21986495, 24275569]; CDK9 [PMID 11504915, 11715018, 11850850, 11960368, 11983168, 15001356 and 50 more]; CSNK1D [PMID 11504915, 11715018, 11850850, 11960368, 11983168, 12167711 and 59 more]; CSNK2A1 [PMID 12167711, 12383858, 15703839, 16335531, 19833129, 20708156 and 2 more]; DAPK3 [PMID 11504915, 11715018, 11850850, 11923280, 11960368, 11983168 and 53 more]; MAPK1 [PMID 11504915, 11715018, 11850850, 11960368, 11983168, 15001356 and 50 more]; MAPKAPK2 [PMID 11504915, 11715018, 11850850, 11960368, 11983168, 15001356 and 50 more]; PAK6 [PMID 11504915, 11715018, 11923280, 11960368, 15001356, 18359851 and 7 more]; PIM1 [PMID 11504915, 11715018, 11850850, 11923280, 11960368, 11983168 and 53 more]; PKM [PMID 11504915, 11715018, 11850850, 11960368, 11983168, 15001356 and 50 more]; PLK1 [PMID 12167711, 12383858, 16335531, 19833129, 20708156, 21990374 and 1 more]; SGK1 [PMID 11504915, 11715018, 11850850, 11960368, 11983168, 15001356 and 54 more]; SGK2 [PMID 11504915, 11715018, 11850850, 11960368, 11983168, 15001356 and 50 more]; SGK3 [PMID 11504915, 11715018, 11850850, 11960368, 11983168, 15001356 and 50 more]; SRC [PMID 25624478, 29262653].